One subsystem of OptFlux repository model iFap484, a genome-scale metabolic model of Faecalibacterium prausnitzii: 6 reactions and 9 genes.

reaction | equation | compartment | EC | gene rule | PMID
ferric-dicitrate transport via ABC system (periplasm) | ATP_C10H16N5O13P3 [cytosol] + H2O_H2O [cytosol] + Fe(III)hydroxamate_C9H18O6N3Fe [extraorganism] → ADP_C10H15N5O10P2 [cytosol] + H+ [cytosol] + Phosphate_H3O4P [cytosol] + Fe(III)hydroxamate_C9H18O6N3Fe [cytosol] | several | - | FAEPRAA2165_01461 and FAEPRAA2165_02911 and FAEPRAA2165_03107 and FAEPRAA2165_01462 and FAEPRAA2165_01463 and FAEPRAA2165_02910 and FAEPRAA2165_03110 and FAEPRAA2165_01464 and FAEPRAA2165_03108 | -
Fe(III)hydroxamate reductase | Flavin adenine dinucleotide reduced_C27H35N9O15P2 + 2 Fe(III)hydroxamate_C9H18O6N3Fe → 2 H+ + Flavin adenine dinucleotide oxidized_C27H33N9O15P2 + 2 Fe2+_Fe + 2 Fe(III)hydoxamate, unloaded_C9H18O6N3 | cytosol | - | FAEPRAA2165_01461 and FAEPRAA2165_02911 and FAEPRAA2165_03107 and FAEPRAA2165_01462 and FAEPRAA2165_01463 and FAEPRAA2165_02910 and FAEPRAA2165_03110 | -
Fe(III)hydroxamate unloaded secretion | H+ [extraorganism] + Fe(III)hydoxamate, unloaded_C9H18O6N3 [cytosol] → H+ [cytosol] + Fe(III)hydoxamate, unloaded_C9H18O6N3 [extraorganism] | several | - | FAEPRAA2165_01461 and FAEPRAA2165_02911 and FAEPRAA2165_03107 and FAEPRAA2165_01462 and FAEPRAA2165_01463 and FAEPRAA2165_02910 and FAEPRAA2165_03110 | -
Fe(III)hydroxamate reductase | Reduced FMN_C17H21N4O9P + 2 Fe(III)hydroxamate_C9H18O6N3Fe → 2 H+ + FMN_C17H21N4O9P + 2 Fe2+_Fe + 2 Fe(III)hydoxamate, unloaded_C9H18O6N3 | cytosol | - | FAEPRAA2165_01461 and FAEPRAA2165_02911 and FAEPRAA2165_03107 and FAEPRAA2165_01462 and FAEPRAA2165_01463 and FAEPRAA2165_02910 and FAEPRAA2165_03110 and FAEPRAA2165_01462 and FAEPRAA2165_01463 and FAEPRAA2165_02910 and FAEPRAA2165_03110 | -
Fe(III)hydroxamate reductase | Reduced riboflavin_C17H22N4O6 + 2 Fe(III)hydroxamate_C9H18O6N3Fe → 2 H+ + Riboflavin_C17H20N4O6 + 2 Fe2+_Fe + 2 Fe(III)hydoxamate, unloaded_C9H18O6N3 | cytosol | - | FAEPRAA2165_01461 and FAEPRAA2165_02911 and FAEPRAA2165_03107 and FAEPRAA2165_01462 and FAEPRAA2165_01463 and FAEPRAA2165_02910 and FAEPRAA2165_03110 and FAEPRAA2165_01461 and FAEPRAA2165_02911 and FAEPRAA2165_03107 | -
Fe(III) hydroxamate Fe-loading reaction (spontaneaous) | Fe3+_Fe + Fe(III)hydoxamate, unloaded_C9H18O6N3 → Fe(III)hydroxamate_C9H18O6N3Fe | boundary | - | FAEPRAA2165_01461 and FAEPRAA2165_02911 and FAEPRAA2165_03107 and FAEPRAA2165_01462 and FAEPRAA2165_01463 and FAEPRAA2165_02910 and FAEPRAA2165_03110 | -

Genes: FAEPRAA2165_01461, FAEPRAA2165_02911, FAEPRAA2165_03107, FAEPRAA2165_01462, FAEPRAA2165_01463, FAEPRAA2165_02910, FAEPRAA2165_03110, FAEPRAA2165_01464, FAEPRAA2165_03108

Subsystem: Fe(III)hydoxamate